Reaction: Choline + NADP+ <=> Betaine aldehyde + NADPH + H+
KEGG reaction R08558

Equation:
Choline + NADP+ <=> Betaine aldehyde + NADPH + H+

Compounds:
  NADPH (C00005, C21H30N7O17P3)
  NADP+ (C00006, C21H29N7O17P3)
  H+ (C00080, H)
  Choline (C00114, C5H14NO)
  Betaine aldehyde (C00576, C5H12NO)

Substrate-product pairs:
  NADPH / NADP+ (RC00001)
  Choline / Betaine aldehyde (RC00087)

Pathways:
  Glycine, serine and threonine metabolism (map00260)
  Metabolic pathways (map01100)

Modules:
  Betaine biosynthesis, choline => betaine (M00555)

Enzymes:
  alcohol dehydrogenase (EC 1.1.1.1)

Orthologs:
  choline dehydrogenase (gbsB, K11440)
